A KEGG ortholog group

Reactions catalysed
  ATP + L-Tyrosine + tRNA(Tyr) <=> AMP + Diphosphate + L-Tyrosyl-tRNA(Tyr) (R02918)

Pathways
  Aminoacyl-tRNA biosynthesis (map00970)

Diseases
  Charcot-Marie-Tooth disease (H00264)
  Myopathy with lactic acidosis and sideroblastic anaemia (H00898)
  Infantile-onset multisystem neurologic, endocrine, and pancreatic disease (H02391)

Functional classification
  KEGG Orthology (KO) > Brite Hierarchies > Protein families: metabolism > Amino acid related enzymes
  KEGG Orthology (KO) > Brite Hierarchies > Protein families: genetic information processing > Transfer RNA biogenesis
  KEGG Orthology (KO) > Brite Hierarchies > Protein families: genetic information processing > Mitochondrial biogenesis
  Enzymes > 6. Ligases > 6.1  Forming carbon-oxygen bonds > 6.1.1  Ligases forming aminoacyl-tRNA and related compounds > 6.1.1.1  tyrosine---tRNA ligase
  Amino acid related enzymes > Aminoacyl-tRNA synthetase > Class I (A)
  Transfer RNA biogenesis > Eukaryotic type > Aminoacyl-tRNA synthetases (AARSs) > Other AARSs
  Transfer RNA biogenesis > Prokaryotic type > Aminoacyl-tRNA synthetases (AARSs) > Other AARSs
  Mitochondrial biogenesis > Mitochondrial DNA transcription, translation, and replication factors > Mitochondrial transcription and translation factors > Other mitochondrial DNA transcription and translation factors
  Aminoacyl-tRNA synthetases [br01613.html] > Aminoacyl-tRNA synthetases in prokaryotes and eukaryotes

Name of this ortholog: tyrosyl-tRNA synthetase
KEGG ortholog K01866
Symbol: YARS, tyrS
EC: 6.1.1.1

Genes in model organisms
  Homo sapiens (human): YARS2, YARS1
  Mus musculus (house mouse): Yars1, Yars2
  Drosophila melanogaster (fruit fly): TyrRS-m, TyrRS
  Caenorhabditis elegans (nematode): yars-2, yars-1
  Saccharomyces cerevisiae (budding yeast): TYS1, MSY1
  Arabidopsis thaliana (thale cress): AT1G28350, AT2G33840, EMB2768
  Escherichia coli K-12 MG1655: tyrS
  Bacillus subtilis subsp. subtilis 168: tyrS, tyrZ
  Rattus norvegicus (rat): Yars2, Yars1
  Danio rerio (zebrafish): yars1, yars2
  Schizosaccharomyces pombe (fission yeast): yrs1, SPOM_SPCC576.06C
  Oryza sativa japonica (Japanese rice): 107276265, 136351124, 4330562, 4344270, 4344663, 4344859, 9269094, 9271247
  Mycobacterium tuberculosis H37Rv: tyrS
  Pseudomonas aeruginosa PAO1: tyrZ, tyrS
  Synechocystis sp. PCC 6803: tyrS

Cross-references
  COG: COG0162
  GO: 0004831

References
  Barker DG et al. The tyrosyl-tRNA synthetase from Escherichia coli. Complete nucleotide sequence of the structural gene. FEBS Lett 150:419-23 (1982) PMID:6761148
  Park SG et al. Aminoacyl tRNA synthetases and their connections to disease. Proc Natl Acad Sci U S A 105:11043-9 (2008) doi:10.1073/pnas.0802862105
